Pathway: gluconeogenesis
Organism: Vibrio cholerae serotype O1 (strain M66-2)

Class: Carbohydrate biosynthesis

Member: Fructose-1,6-bisphosphatase class 1, gene fbp (VCM66_2465), UniProt C3LRK7, EC 3.1.3.11
  beta-D-fructose 1,6-bisphosphate + H2O = beta-D-fructose 6-phosphate + phosphate [RHEA:11064]
  Cofactors: Mg(2+)
  Location: Cytoplasm
  Evidence for the pathway: by sequence model
Member: Phosphoenolpyruvate carboxykinase (ATP), gene pckA (VCM66_2658), UniProt C3LSG5, EC 4.1.1.49
  oxaloacetate + ATP = phosphoenolpyruvate + ADP + CO2 [RHEA:18617]
  Cofactors: Mn(2+)
  Location: Cytoplasm
  Evidence for the pathway: by sequence model
Member: Glucose-6-phosphate isomerase, gene pgi (VCM66_0358), UniProt C3LRA6, EC 5.3.1.9
  alpha-D-glucose 6-phosphate = beta-D-fructose 6-phosphate [RHEA:11816]
  Location: Cytoplasm
  Function: Catalyzes the reversible isomerization of glucose-6-phosphate to fructose-6-phosphate.
  Evidence for the pathway: by sequence model
